MNXR168119: reaction in the MetaNetX namespace

Reaction: a 1,2-diacyl-sn-glycero-3-phosphoethanolamine (MNXM1108118) + N-hexadecanoyl-(4R)-hydroxysphinganine (MNXM736503) = a 1,2-diacyl-sn-glycerol (MNXM1108364) + N-hexadecanoyl-(4R)-hydroxysphinganine-1-phosphoethanolamine (MNXM147197)
Mass and charge balanced.

The same reaction in each source database:
- Rhea 42144: N-hexadecanoyl-(4R)-hydroxysphinganine + a 1,2-diacyl-sn-glycero-3-phosphoethanolamine = N-hexadecanoyl-(4R)-hydroxysphinganine-1-phosphoethanolamine + a 1,2-diacyl-sn-glycerol
